Dimethylallyl diphosphate biosynthesis in Escherichia coli O1:K1 / APEC

Class: Isoprenoid biosynthesis

Sub-pathway: dimethylallyl diphosphate from (2E)-4-hydroxy-3-methylbutenyl diphosphate
Step 1 of 1: 4-hydroxy-3-methylbut-2-enyl diphosphate reductase, gene ispH (Ecok1_00230), UniProt A1A777, EC 1.17.7.4
  isopentenyl diphosphate + 2 oxidized [2Fe-2S]-[ferredoxin] + H2O = (2E)-4-hydroxy-3-methylbut-2-enyl diphosphate + 2 reduced [2Fe-2S]-[ferredoxin] + 2 H(+) [RHEA:24488]
  dimethylallyl diphosphate + 2 oxidized [2Fe-2S]-[ferredoxin] + H2O = (2E)-4-hydroxy-3-methylbut-2-enyl diphosphate + 2 reduced [2Fe-2S]-[ferredoxin] + 2 H(+) [RHEA:24825]
  Cofactors: [4Fe-4S] cluster
  Function: Catalyzes the conversion of 1-hydroxy-2-methyl-2-(E)-butenyl 4-diphosphate (HMBPP) into a mixture of isopentenyl diphosphate (IPP) and dimethylallyl diphosphate (DMAPP). Acts in the terminal step of the DOXP/MEP pathway for isoprenoid precursor biosynthesis.
  Evidence for the pathway: by sequence model

Sub-pathway: dimethylallyl diphosphate from isopentenyl diphosphate
Step 1 of 1: Isopentenyl-diphosphate Delta-isomerase, gene idi (Ecok1_28250), UniProt A1AF79, EC 5.3.3.2
  isopentenyl diphosphate = dimethylallyl diphosphate [RHEA:23284]
  Cofactors: Mg(2+), Mn(2+)
  Location: Cytoplasm
  Evidence for the pathway: by sequence model
